Pathway figure: Schematic representation of the biosynthesis of strigolactones in plants
Paper: Fine-tuning regulation of strigolactone biosynthesis under phosphate starvation. Juan Antonio López-Ráez, et al. Plant Signal Behav. 2008 Nov;3(11):963-965. PMC2633743, F2

Caption: Schematic representation of the biosynthesis of strigolactones in plants. The known biosynthetic pathway for carotenoid-derived signalling molecules is shown in white arrows, the proposed pathways for the production of strigolactones in grey arrows. Dotted arrows indicate possible interaction between different components in the scheme. Enzymes: NCED, 9-cis epoxycarotenoid dioxygenase; CCD, carotenoid cleavage dioxygenase. Hormones: ABA, abscisic acid; SMS, shoot multiplication signal. NO indicates no effect.
